Reaction: (5Z,8Z,11Z,14Z,17Z)-eicosapentaenoyl-CoA + diphosphate + AMP = ATP + CoA + (5Z,8Z,11Z,14Z,17Z)-eicosapentaenoate
Mass and charge balanced.
Compounds:
- (5Z,8Z,11Z,14Z,17Z)-eicosapentaenoyl-CoA (MNXM1105681; chebi:73862), C41H60N7O17P3S, charge -4, SMILES CC/C=C\C/C=C\C/C=C\C/C=C\C/C=C\CCCC(=O)SCCNC(=O)CCNC(=O)[C@H](O)C(C)(C)COP(=O)([O-])OP(=O)([O-])OC[C@H]1O[C@@H](N2C=NC3=C2N=CN=C3N)[C@H](O)[C@@H]1OP(=O)([O-])[O-]
- diphosphate (MNXM11; chebi:33019), HO7P2, charge -3, SMILES [H]OP(=O)([O-])OP(=O)([O-])[O-]
- AMP (MNXM728294; chebi:456215), C10H12N5O7P, charge -2, SMILES NC1=NC=NC2=C1N=CN2[C@@H]1O[C@H](COP(=O)([O-])[O-])[C@@H](O)[C@H]1O
- ATP (MNXM3; chebi:30616), C10H12N5O13P3, charge -4, SMILES NC1=NC=NC2=C1N=CN2[C@@H]1O[C@H](COP(=O)([O-])OP(=O)([O-])OP(=O)([O-])[O-])[C@@H](O)[C@H]1O
- CoA (MNXM727276; chebi:57287), C21H32N7O16P3S, charge -4, SMILES CC(C)(COP(=O)([O-])OP(=O)([O-])OC[C@H]1O[C@@H](N2C=NC3=C2N=CN=C3N)[C@H](O)[C@@H]1OP(=O)([O-])[O-])[C@@H](O)C(=O)NCCC(=O)NCCS
- (5Z,8Z,11Z,14Z,17Z)-eicosapentaenoate (MNXM727959; chebi:58562), C20H29O2, charge -1, SMILES CC/C=C\C/C=C\C/C=C\C/C=C\C/C=C\CCCC(=O)[O-]

The same reaction in each source database:
- BiGG: AMP C10H12N5O7P + Diphosphate + Timnodonyl coenzyme A = ATP C10H12N5O13P3 + Coenzyme A + Timnodonic acid C20:5, n-3
- BiGG: AMP C10H12N5O7P + Diphosphate + Timnodonyl coenzyme A = Coenzyme A + ATP C10H12N5O13P3 + Timnodonic acid C20:5, n-3
- MetaCyc: (5Z,8Z,11Z,14Z,17Z)-icosapentaenoate + ATP + coenzyme A => (5Z,8Z,11Z,14Z,17Z)-icosapentaenoyl-CoA + diphosphate + AMP
- Rhea: (5Z,8Z,11Z,14Z,17Z)-eicosapentaenoate + ATP + CoA = (5Z,8Z,11Z,14Z,17Z)-eicosapentaenoyl-CoA + AMP + diphosphate
- ModelSEED: ATP + CoA + Eicosapentaenoic acid = PPi + AMP + H+ + eicosapentaenoyl CoA
- VMH: ATP + Coenzyme A + timnodonic acid C20:5, n-3 => AMP + Diphosphate + timnodonyl coenzyme A

Names: Fatty-acid--CoA ligase; Long chain acyl-CoA synthetase (20:5(5Z,8Z,11Z,14Z,17Z)); Long-Chain-Fatty-Acid- Coenzyme A Ligase; RXN-12978.c; long-chain-fatty-acid--CoA ligase
EC numbers: 6.2.1.3 (long-chain-fatty-acid--CoA ligase)
Source identifiers: BiGG FACOAL205, BiGG FACOAL_C205_x, BiGG RE3132R, MetaCyc RXN-12978, Rhea 67848, ModelSEED rxn23286, VMH FACOAL205, VMH RE3132R
MetaNetX MNXR191535
